Pathway figure: Stable isotope-labeling studies in metabolomics: new insights into structure and dynamics of metabolic networks
Paper: Stable isotope-labeling studies in metabolomics: new insights into structure and dynamics of metabolic networks. Achuthanunni Chokkathukalam, et al. Bioanalysis. ;6(4):511-524. PMC4048731, F1

Caption: Relative abundance of different isotopologs of aspartate in procyclic form Trypanosoma brucei growing on (A) unlabeled 12C-glucose medium and (B) a 50:50 mix of labeled U-13C-glucose and unlabeled U-12C-glucose medium at steady state []. Isotopologs elute at the same retention time, but their masses differ by the difference in the mass of heavy and light carbon (1.00335 Da). Red circles show the number of labeled carbons that each isotope contains. Chromatograms show unlabeled (black), one (red; natural isotope abundance), two (green), three (blue) and four (purple) carbon-labeled isotopologs. These aspartate isotopologs are synthesized from the respective oxaloacetate (OXAC) isotopologs by transamination, and demonstrate active glycolysis and succinate fermentation pathways: the predominant three carbon labeled OXAC derives from phosphoenolpyruvate carboxykinase (PEPCK) activity on three-labeled (glycolysis-derived) phosphoenolpyruvate and unlabeled (atmospheric) CO2. The two carbon-labeled isotopolog commonly indicates formation of two-labeled OXAC from the TCA cycle; however, TCA cycle activity is minimal in T. brucei, and in this case, two-labeled OXAC is derived from a reversible succinate fermentation pathway where the symmetrical structure of fumarate allows labeled carboxylic acid groups of dicarboxylic acid intermediates to be replaced by unlabeled (atmospheric) CO2 through the reversible activity of PEPCK []. The low-abundance four carbon-labeled isotopolog derives from addition of labeled CO2 to three-labeled phosphoenolpyruvate by PEPCK. The labeled CO2 is generated biosynthetically from glucose by either the pentose phosphate pathway or by PEPCK in the reversible succinate pathway. Please see colour figure at: www.future-science.com/doi/full/10.4155/BIO.13.348
